Organism: Pseudothermotoga lettingae (strain ATCC BAA-301 / DSM 14385 / NBRC 107922 / TMO) (Thermotoga lettingae)

Sub-pathway: D-ribose 5-phosphate from beta-D-ribopyranose
Step 1 of 2: D-ribose pyranase, gene rbsD (Tlet_0189), UniProt A8F3M5, EC 5.4.99.62
  beta-D-ribopyranose = beta-D-ribofuranose [RHEA:25432]
  Location: Cytoplasm
  Function: Catalyzes the interconversion of beta-pyran and beta-furan forms of D-ribose.
  Evidence for the pathway: by sequence model

Pathway: D-ribose degradation (carbohydrate metabolism) in Pseudothermotoga lettingae (strain ATCC BAA-301 / DSM 14385 / NBRC 107922 / TMO) (Thermotoga lettingae).
